polar amino acid transport system permease protein
KEGG ortholog K02029
Symbol: ABC.PA.P

Functional classification
  KEGG Orthology (KO) > Brite Hierarchies > Protein families: signaling and cellular processes > Transporters
  Transporters > ABC transporters, prokaryotic type > Phosphate and amino acid transporters > Putative polar amino acid transporter

Genes in model organisms
  Pseudomonas aeruginosa PAO1: PA2202, PA2203, PA4193, PA4194, PA5075

Cross-references
  COG: COG0765
  TC: 3.A.1.3
